VARIANT CODES (simplified as per description of A and B).
Numbers and characters after the dot reflect alternative gene forms and alternative routes (eg in archaea and bacteria).
Two genes are notoriously missing: Pyrimidine phosphatase and FMNAT in archaea.

These are the curators' notes on the SEED subsystem Riboflavin, FMN and FAD metabolism Extended.